Possible Homo sapiens genes, matched automatically to the figure's text: GLP1R, ORAI1, UBXN11

Caption: The diagram illustrating the pathway of GLP-1R signaling in negative regulation of ECM production by MCs.
Paper: Glucagon-like peptide-1 receptor pathway inhibits extracellular matrix production by mesangial cells through store-operated Ca2+ channel. Linjing Huang, et al. Exp Biol Med (Maywood). 2019 Oct;244(14):1193-1201. PMC6802160, F8
Pathway figure: Diagram illustrating the pathway of GLP-1R signaling in negative regulation of ECM production by MCs
